MNXR154613: Efflux of AM1AL-cyclosporine into bile

Reaction: H(+) [side 1] + ADP [side 1] + AM1AL (cyclosporine) [side 2] + phosphate [side 1] = ATP [side 1] + AM1AL (cyclosporine) [side 1] + H2O [side 1]
Mass and charge balanced. Transport between compartments.

The same reaction in each source database:
- BiGG AM1ALCSteb (Efflux of AM1AL-cyclosporine into bile): ADP C10H12N5O10P2 [cytosol] + H+ [cytosol] + Phosphate [cytosol] + AM1AL (cyclosporine) [extracellular] = ATP C10H12N5O13P3 [cytosol] + H2O H2O [cytosol] + AM1AL (cyclosporine) [cytosol]
- VMH AM1ALCSteb: Water [cytosol] + ATP [cytosol] + AM1AL (cyclosporine) [cytosol] => h [cytosol] + ADP [cytosol] + hydrogenphosphate [cytosol] + AM1AL (cyclosporine) [extracellular]
